Ortholog: accessory secretory protein Asp3
KEGG ortholog K12270
Symbol: asp3

Functional classification:
KEGG Orthology (KO) > Brite Hierarchies > Protein families: signaling and cellular processes > Secretion system
Secretion system > Sec (secretion) system > Prokaryotic Sec-SRP related proteins

Cross-references:
TC: 3.A.5.10

References:
Siboo IR et al. Characterization of the accessory Sec system of Staphylococcus aureus. J Bacteriol 190:6188-96 (2008) doi:10.1128/JB.00300-08
